Pancreatic lipase-related protein 2 (gene PNLIPRP2, UniProt P81139, HMDBP12107); also called PL-RP2, Cytotoxic T lymphocyte lipase, GPL, Galactolipase, Triacylglycerol lipase

Organism: Cavia porcellus
EC: 3.1.1.26, 3.1.1.3
Specific function: Lipase that primarily hydrolyzes triglycerides and galactosylglycerides (PubMed:8490016, PubMed:17401110, PubMed:20083229, PubMed:8939760). In neonates, may play a major role in pancreatic digestion of dietary fats such as milk fat globules enriched in long-chain triglycerides (By similarity). Hydrolyzes short- medium- and long-chain fatty acyls in triglycerides without apparent positional specificity (PubMed:8490016, PubMed:8939760). Can completely deacylates triacylglycerols (By similarity). When liver matures and bile salt synthesis increases, it likely functions mainly as a galactolipase and monoacylglycerol lipase. Hydrolyzes monogalactosyldiglycerols (MGDG) and digalactosyldiacylglycerols (DGDG) present in plant-based diet releasing long-chain polyunsaturated fatty acids (PubMed:20083229, PubMed:8939760). Hydrolyzes medium- and long-chain fatty acyls in galactolipids. May act together with LIPF to hydrolyze partially digested triglycerides (By similarity). Hydrolyzes long-chain monoglycerides with high efficiency. In cytotoxic T cells, contributes to perforin-dependent cell lysis, but is unlikely to mediate direct cytotoxicity (By similarity). Has also low phospholipase activity, but its physiological relevance is not clear (By similarity).
Domains: Lipase (PF00151), PLAT (PF01477)

Reactions
Triacylglycerol + Water = DG(22:6(4Z,7Z,10Z,13Z,16Z,19Z)/22:6(4Z,7Z,10Z,13Z,16Z,19Z)/0:0) + a carboxylate (experimental data)
1,2-diacyl-3-beta-D-galactosyl-sn-glycerol + Water = Galactosylglycerol + carboxylates (experimental data)
Triacylglycerol + Water = 1,2-Diacyl-sn-glycerol + Fatty acid (experimental data; R02250)
1,2-Diacyl-sn-glycerol + Water = 1-Acylglycerol + Fatty acid (experimental data; R02687)

Pathways
triacylglycerol degradation

Associated metabolites
Diacylglycerol; beta-D-galactosyl

Gene Ontology
Biological process: galactolipid catabolic process; phospholipid catabolic process; lipid metabolic process; triglyceride catabolic process
Cellular component: extracellular space; membrane
Molecular function: triglyceride lipase activity; 1-18:1-2-16:0-monogalactosyldiacylglycerol lipase activity; galactolipase activity; acylglycerol lipase activity; phospholipase activity; calcium ion binding

References
PMID 8490016, PMID 17401110, PMID 20083229